Apoptosis Network (SBML model, repository KevinJChen/cellcollective) (part 1 of 2)

Publication: PMID 19422837

To understand the design principles of the molecular interaction network associated with the irreversibility of cell apoptosis and the stability of cell surviving, we constructed a Boolean network integrating both the intrinsic and extrinsic pro-apoptotic pathways with pro-survival signal transduction pathways. We performed statistical analyses of the dependences of cell fate on initial states and on input signals. The analyses reproduced the well-known pro- and anti-apoptotic effects of key external signals and network components. We found that the external GF signal by itself did not change the apoptotic ratio from randomly chosen initial states when there is no external TNF signal, but can significantly offset apoptosis induced by the TNF signal. While a complete model produces the expected irreversibility of the apoptosis process, alternative models missing one or more of four selected inter-component connections indicate that the feedback loops directly involving the caspase 3 are essential for maintaining irreversibility of apoptosis. The feedback loops involving P53 showed compensating effects when those involving caspase 3 have been removed. The GF signal significantly increases the stability of the surviving states of the network. The apoptosis network seems to use different modules by design to control the irreversibility of the apoptosis process and the stability of the surviving states. Such a design may accommodate the needed plasticity for the network to adapt to different cellular environments: depending on the strength of external pro-surviving signals, apoptosis can be induced either easily or difficultly by pro-apoptotic signal of varying strengths, but proceed with invariable irreversibility.

Compartments: extracellular; cytosol

Species
- TNF: symbol S_5; in extracellular; fixed
- GF: symbol S_40; in extracellular; fixed
- Cas8: symbol S_1; in cytosol; initial 0; levels 0-1. Caspase 8, apoptosis-related cysteine peptidase [Homo sapiens(human)]
- PIP2: symbol S_2; in cytosol; initial 0; levels 0-1. Phosphatidylinositol-4,5-biphosphate Molecular Formula: C9
- IAP: symbol S_3; in cytosol; initial 0; levels 0-1. baculoviral IAP repeat-containing 2 (BIRC2) UniProt Accession ID: Q13490 baculoviral IAP repeat-containing 3 (BIRC3) UniProt Accession ID: Q13489 baculoviral IAP repeat-containing 4 (BIRC4)
- MEKK1: symbol S_4; in cytosol; initial 0; levels 0-1. Mitogen-activated protein kinase kinase kinase 1, E3 ubiquitin protein ligase UniProt ID: Q13233
- BAD: symbol S_6; in cytosol; initial 0; levels 0-1. BCL2-associated agonist of cell death [Homo sapiens (human)]
- BID: symbol S_7; in cytosol; initial 0; levels 0-1. BH3 interacting domain death agonist [Homo sapiens (human)] UniProt Accession ID: P55957
- JNKK: symbol S_8; in cytosol; initial 0; levels 0-1. Mitogen-activated protein kinase kinase 4 [Homo sapiens (human)]
- TRADD: symbol S_9; in cytosol; initial 0; levels 0-1. TNFRSF1A-associated via death domain [Homo sapiens (human)]
- Apaf1: symbol S_10; in cytosol; initial 0; levels 0-1. Apoptotic peptidase activating factor 1 [Homo sapiens(human)] Uniprot ID: O14727
- APC: symbol S_11; in cytosol; initial 0; levels 0-1. This node represents the apoptosome complex [1]. Information about the apoptosome at (http://www.ncbi.nlm.nih.gov/mesh/?term=apoptosome).
- Cas7: symbol S_12; in cytosol; initial 0; levels 0-1. Caspase 7, apoptosis-related cysteine peptidase [Homo sapiens
- DNADamageEvent: symbol S_13; in cytosol; initial 0; levels 0-1. Represents damage to DNA [1].
- BclX: symbol S_14; in cytosol; initial 0; levels 0-1. BCL2-like 1 [Homo sapiens (human)]
- p53: symbol S_15; in cytosol; initial 0; levels 0-1. Tumor protein p53[Homo sapiens(human)]
- NFkB: symbol S_16; in cytosol; initial 0; levels 0-1. Referring to p65(RelA):p50 heterodimers in this context [1]. Nuclear factor
- Cas12: symbol S_17; in cytosol; initial 0; levels 0-1. Caspase 12(gene/pseudogene) [Homo sapiens
- FADD: symbol S_18; in cytosol; initial 0; levels 0-1. Fas (TNFRSF6)-associated via death domain [Homo sapiens(human)] Uniprot ID: Q13158
- A20: symbol S_19; in cytosol; initial 0; levels 0-1. AN1-type zinc finger protein 5 UniProt ID: O76080 alternative names:
- TNFR1: symbol S_20; in cytosol; initial 0; levels 0-1. Tumor necrosis factor receptor superfamily, member 1A [Homo sapiens (human)]
- Apoptosis: symbol S_21; in cytosol; initial 0; levels 0-1. programmed cell death
- IkB: symbol S_22; in cytosol; initial 0; levels 0-1. Represents the inhibitor of nuclear factor kappa-B. Inhibitor of nuclear factor kappa-B kinase subunit beta UniProt ID: O14920 Gene Name:&nb
- PI3K: symbol S_23; in cytosol; initial 0; levels 0-1. Phosphatidylinositol-4,5-bisphosphate 3-kinase, catalytic subunit alpha [Homo sapiens(human)]
- Cas6: symbol S_24; in cytosol; initial 0; levels 0-1. Caspase 6, apoptosis-related cysteine peptidase [Homo sapiens
- TNFR2: symbol S_25; in cytosol; initial 0; levels 0-1. Tumor necrosis factor receptor superfamily, member 1B [Homo sapiens (human)]
- TRAF: symbol S_26; in cytosol; initial 0; levels 0-1. TNF receptor-associated factor 1 [Homo sapiens(human)]
- AKT: symbol S_27; in cytosol; initial 0; levels 0-1.
- RIP: symbol S_28; in cytosol; initial 0; levels 0-1. Receptor (TNFRSF)-interacting serine-threonine kinase 1 [Homo sapiens(human)]